# YodB/CatR regulon

Organism: Anoxybacillus flavithermus WK1
Source: RegPrecise 3
Regulator type: Transcription factor
Regulation mode: repressor
Size: 2 genes in 2 operons
Method: comparative genomics reconstruction; positions are relative to the first gene's start codon

Regulated operons:
Operon yodB
  Sites: ACTTACTTTTTATTAGT at -78 (score 5); AGTTACAATAAGTTTGT at -41 (score 4.6)
  yodB (Aflv_1958): Transcriptional regulator of oxidative stress, HxlR family
Operon yodC
  Sites: ACAAACTTATTGTAACT at -68 (score 4.6); ACTAATAAAAAGTAAGT at -31 (score 5)
  yodC (Aflv_1959): Putative NAD(P)H nitroreductase

Biological process: Oxidative stress response
Effector: Diamide; Quinone
Regulator family: HxlR
Regulator locus tag: Aflv_1958
Regulog: YodB/CatR - Bacillales
